Complex: Postsplicing complex
Species: Homo sapiens
Database: CORUM
Description: A final quality-control step in mRNA maturation is mRNA surveillance. This process detects mRNAs with truncated open reading frames and subjects them to nonsense-mediated mRNA decay (NMD). The protein RNPS1, a component of the postsplicing complex that is deposited 5' to exon-exon junctions, interacts with the evolutionarily conserved human Upf complex, a central component of NMD.
Functions: RNA binding; RNA catabolic process; nuclear matrix
Purification: coimmunoprecipitation
Reference: PMID 11546874

Subunits (7):
- NXF1 (nuclear RNA export factor 1): Nuclear RNA export factor 1
- RBM8A (RNA binding motif protein 8A): RNA-binding protein 8A
- RNPS1 (RNA binding protein with serine rich domain 1): RNA-binding protein with serine-rich domain 1
- UPF1 (UPF1 RNA helicase and ATPase): Regulator of nonsense transcripts 1
- UPF2 (UPF2 regulator of nonsense mediated mRNA decay): Regulator of nonsense transcripts 2
- UPF3A (UPF3A regulator of nonsense mediated mRNA decay): Regulator of nonsense transcripts 3A
- UPF3B (UPF3B regulator of nonsense mediated mRNA decay): Regulator of nonsense transcripts 3B
